Hcls1 (MGI:MGI:104568)
Organism: Mus musculus
Type: Gene Ontology causal activity model

Annotated activities:
- Hcls1 has SH3 domain binding [PMID 9126384]
- Hcls1 has SH3 domain binding; input Ankrd54 [PMID 19064729]
- Hcls1 has protein binding; input Fcer1a [PMID 7506729]
- Hcls1 has protein binding; input Ankrd54 [PMID 19064729]
- Hcls1 has protein binding; input Hs1bp3 [PMID 10590261]
- Hcls1 has protein-containing complex binding; input Ankrd54 [PMID 19064729]
- Hcls1 has protein-containing complex binding; input Lyn [PMID 19064729]